Pathway figure: Common transcriptional regulators identified in liver of MCD and GNMTKO mice
Paper: The Hepatic Transcriptomes of Two Mouse Models of Liver Fibrosis Reveal Shared Molecular Patterns Associated with a Common Dysregulation of Folate Metabolism. Robin P da Silva, et al. J Nutr. 2026 Mar;156(3). PMC13014510, F5
Candidate Homo sapiens genes, from OCR of the figure and alias matching: PDLIM1, ITGB3, GPI, CALML4, C8A, C9, HLA-A, SUSD4, STAT5B, NFKBIA, GSTM3, ZBTB20, UGT2B17, CES3, FKBP5, RORA, RORC, GAPDH, UCP2, ARNT, TKT, SLC16A7, SLC17A2, ELOVL3, AHR, NUDT7, TW, TP53, NOX4, ADORA1, NUDT18, BZW2, SMYD1, MYCN, E2F1, DUSP7
Candidate Mus musculus genes, from OCR of the figure and alias matching: Pdlim1, Itgb3, Calml4, C8a, C9, Susd4, Stat5b, Nfkbia, Gstm3, Zbtb20, Sult5a1, Fkbp5, Rora, Rorc, Gapdh, Ucp2, Arnt, Tkt, Slc16a7, Slc17a2, Elovl3, Slco1a1, Ahr, Nudt7, Nox4, Adora1, Nudt18, Bzw2, Smyd1, Mycn, E2f1, Dusp7

Caption: Summary of common transcriptional regulators identified in liver of MCD and GNMTKO mice. RNA sequence data from livers of GNMTKO and MCD mice were compared using Ingenuity Pathway Analysis software. Common transcripts are shown in the middle rectangular boxes (red indicates increased transcript and green indicates decrease in transcript). Transcription factors are shown in ovals around the outside and connected to common transcripts. Black arrows indicate the direction of transcriptional activity
